Type B coxsackieviruses and their interactions with the innate and adaptive immune systems
Type B coxsackieviruses and their interactions with the innate and adaptive immune systems. Christopher C Kemball, et al. Future Microbiol. ;5(9):1329-1347. PMC3045535, Figure 1

This representation of the hypotheses presented in the text helps explain cellular innate responses to CVB infection. Viral RNA (blue lines) releases the CARD domains of the cytosolic RNA sensors (RIG-I and MDA5) from their RD. By binding to MAVS (yellow bar), a signal transduction cascade is triggered, leading to induction of type I IFNs etc (lower right of cartoon). However, we speculate that MAVS binding has additional effects. We propose that mitochondria act as a bridge (green arrow) between the cytosolic RNA sensors (RIG-I, MDA5) and the intravesicular TLRs, as follows: mitochondrial depolarization occurs, upregulating autophagy; this increases the uptake of viral RNA into the autophagy pathway, thereby introducing this RNA to the nucleic acid-sensing TLRs (red ovals) in acidified autolysosomes. A positive-feedback loop (yellow arrow) ensures the rapid amplification of these RLR-initiated, TLR-propagated innate responses. Finally, we suggest that, as infection progresses within the cell, viral proteins may become sufficiently abundant to obviate the feedback loop by inhibiting autophagosomal maturation (┴), thereby limiting the amount of viral RNA that encounters TLRs.CARD: Caspase-recruitment domain; CVB: Type B coxsackieviruses; MAVS: Mitochondrial antiviral signaling; RD: Repressor domains; RLR: RIG-I-like receptor; TLR: Toll-like receptor.

Text mining of the figure suggests these Homo sapiens genes: TLR6, TLR8, TLR4, TLR5, IFIH1, MAVS, TLR10, TLR7, TLR2, TLR1, TLR3, TLR9
